MNXR147805: (3R)-3-hydroxyacyl-[acyl-carrier-protein]:NADP+ oxidoreductase

Reaction: NADP(+) + (3R)-3-Hydroxyacyl-[acyl-carrier protein] = a 3-oxoacyl-[acyl-carrier protein] + NADPH
Not balanced or not checked.
EC numbers: 1.1.1.-; 1.1.1.100 (3-oxoacyl-[acyl-carrier-protein] reductase)

The same reaction in each source database:
- KEGG R02767 ((3R)-3-hydroxyacyl-[acyl-carrier-protein]:NADP+ oxidoreductase): (3R)-3-Hydroxyacyl-[acyl-carrier protein] + NADP+ <=> 3-Oxoacyl-[acyl-carrier protein] + NADPH + H+
